exoenzyme S synthesis protein B S synthesis trans-regulatory protein (exsB, PA1712)

Organism: Pseudomonas aeruginosa PAO1
Location: Unknown